eupatorin-5-methyl ether
Homo sapiens, Comparative Toxicogenomics Database, MeSH C000593130

Eupatorin-5-methyl ether results in increased expression of mRNA:
- CYP1A1, CYP1B1 (PMID 23994263)

Eupatorin-5-methyl ether results in decreased expression of protein:
- CCND1 (PMID 23994263)

Eupatorin-5-methyl ether results in increased expression of protein:
- CDKN1A (PMID 23994263)

Interactions in context:
- eupatorin-5-methyl ether results in increased expression of and affects the localization of AHR protein (PMID 23994263)
- alpha-naphthoflavone inhibits the reaction [Benzo(a)pyrene promotes the reaction [eupatorin-5-methyl ether results in increased expression of CDKN1A protein]] (PMID 23994263)
- Benzo(a)pyrene promotes the reaction [eupatorin-5-methyl ether results in increased expression of CDKN1A protein] (PMID 23994263)

Effects on cell and tissue processes:
- [Benzo(a)pyrene co-treated with eupatorin-5-methyl ether] results in increased apoptotic process, in MCF-7 Cells (PMID 23994263)
- alpha-naphthoflavone inhibits the reaction [Benzo(a)pyrene promotes the reaction [eupatorin-5-methyl ether results in decreased cell population proliferation]], in MCF-7 Cells (PMID 23994263)
- Benzo(a)pyrene promotes the reaction [eupatorin-5-methyl ether results in decreased cell population proliferation], in MCF-7 Cells (PMID 23994263)
- eupatorin-5-methyl ether results in decreased cell population proliferation, in MCF-7 Cells (PMID 23994263)
- [Benzo(a)pyrene co-treated with eupatorin-5-methyl ether] results in increased negative regulation of mitotic cell cycle, in MCF-7 Cells (PMID 23994263)
